1-(4-((4-phenyl-5-trifluoromethyl-2-thienyl)methoxy)benzyl)azetidine-3-carboxylic acid
organism not stated, Comparative Toxicogenomics Database, MeSH C514353

Interactions in context:
- 1-(4-((4-phenyl-5-trifluoromethyl-2-thienyl)methoxy)benzyl)azetidine-3-carboxylic acid binds to and results in increased activity of S1PR1 protein (PMID 22765480)
